DSF biosynthesis in Xanthomonas oryzae
Subsystem of Konduru2020 - Genome-scale metabolic reconstruction and in silico analysis of rice leaf blight pathogen, Xanthomonas oryzae (BioModels MODEL1912100001), a genome-scale metabolic model of Xanthomonas oryzae. It holds 4 reactions.

1. CMDDAS
   3-Methylbutanoyl-CoA + 14 H+ + 4 Malonyl-[acyl-carrier protein] + 8 NADPH => 4 acyl carrier protein + cis-11-Methyl-2-dodecenoyl CoA + 4 CO2 + 4 H2O + 8 NADP+  (cytosol or cell or cytosol)
   Note: DSF biosynthesis; Low confidence

2. ACTEH2, EC 3.1.2.19
   cis-11-Methyl-2-dodecenoyl CoA + H2O <=> cis-11-Methyl-2-dodecenoic acid + CoA + 4 H+  (cytosol or cell or cytosol)
   Note: Blastp evidence, DSF biosynthesis; the enzyme encoded by rpfF gene is a bifunctional enzyme with both enoyl-CoA hydratase and thioesterase activities

3. C2ECR
   (S)-3-Hydroxydodecanoyl-CoA <=> cis-Dodec-2-enoyl-CoA + H2O  (cytosol or cell or cytosol)
   Note: BDSF biosynthesis

4. ACTEH1, EC 3.1.2.19
   cis-Dodec-2-enoyl-CoA + H2O <=> cis-Dodec-2-enoic acid + CoA  (cytosol or cell or cytosol)
   Note: Blastp evidence, BDSF biosynthesis; the enzyme encoded by rpfF gene is a bifunctional enzyme with both enoyl-CoA hydratase and thioesterase activities